Category: Schneckenbecken dysplasia
Organism: Homo sapiens
Source: DisGeNet, disease

Members (2):
INPPL1, SLC35D1